Pathway figure: Submembraneous microtubule cytoskeleton: regulation of microtubule assembly by heterotrimeric G proteins
Paper: Submembraneous microtubule cytoskeleton: regulation of microtubule assembly by heterotrimeric G proteins. Sukla Roychowdhury, et al. FEBS J. ;275(19):4654-4663. PMC2782913, F3

Caption: Traditionally, G proteins function as signal transducer in transmembrane signaling pathways that consists of three proteins: receptors, G proteins, and effectors. The receptors that participate in this pathway have seven transmembrane domains. G proteins consist of a heterotrimeric structure composed of guanine nucleotide binding alpha, plus beta and gamma subunits. Beta and gamma subunits form a tight association under non denaturing conditions. Receptor-activation allows GTP to bind to the α subunit of the heterotrimer. Subsequently, activated Gα changes its association with Gβγ in a manner that permits both subunits to participate in regulation of intracellular effector molecules. Termination of the signal occurs when GTP bound to the α subunit is hydrolyzed by its intrinsic GTPase activity, which causes its functional dissociation from the effector and re-association with βγ. A hypothetical framework for cytoplasmic G protein-signaling is shown. In this model, α and βγ subunits of G proteins (Only the Gsα are released from the membrane by agonist activation, but the Giα and Goα have a cytosolic presence. All three, as well as Gq, evoke Gβγ release into the cytosol.) regulate microtubule assembly/dynamics (red arrows). By forming an inactive Gαβγ heterotrimer, this signaling pathway is terminated (purple arrows). In this model, AGS proteins will modulate assembly/disassembly of microtubules by interacting with α and βγ subunits of G proteins. Lipid modification of G protein subunits i.e myristoylation of Gα and prenylation of Gγ are expected to play key roles in microtubule regulation, similar to that observed with G protein signaling in membrane (53–54) (not shown in the model). Through this mechanism, G protein-coupled receptors might be involved in regulating the interplay of Gi1α, Gβγ, AGS (or other Gα-interacting proteins) and tubulin/microtubules.
